MNXR168788: reaction in the MetaNetX namespace

Reaction: NADH (MNXM10) + H(+) (MNXM1) + progesterone (MNXM730474) = (20R)-20-hydroxypregn-4-en-3-one (MNXM1368192) + NAD(+) (MNXM8)
Mass and charge balanced.
Compounds:
- NADH (MNXM10; chebi:57945), C21H27N7O14P2, charge -2, SMILES NC(=O)C1=CN([C@@H]2O[C@H](COP(=O)([O-])OP(=O)([O-])OC[C@H]3O[C@@H](N4C=NC5=C4N=CN=C5N)[C@H](O)[C@@H]3O)[C@@H](O)[C@H]2O)C=CC1
- H(+) (MNXM1; mnx:PROTON), H, charge 1, SMILES [H+]
- progesterone (MNXM730474; chebi:17026), C21H30O2, charge 0, SMILES CC(=O)[C@H]1CC[C@H]2[C@@H]3CCC4=CC(=O)CC[C@]4(C)[C@H]3CC[C@]12C
- (20R)-20-hydroxypregn-4-en-3-one (MNXM1368192; chebi:36729), C21H32O2, charge 0, SMILES C[C@@H](O)[C@H]1CC[C@H]2[C@@H]3CCC4=CC(=O)CC[C@]4(C)[C@H]3CC[C@]12C
- NAD(+) (MNXM8; chebi:57540), C21H26N7O14P2, charge -1, SMILES NC(=O)C1=CC=C[N+]([C@@H]2O[C@H](COP(=O)([O-])OP(=O)([O-])OC[C@H]3O[C@@H](N4C=NC5=C4N=CN=C5N)[C@H](O)[C@@H]3O)[C@@H](O)[C@H]2O)=C1

The same reaction in each source database:
- Rhea 46016: (20R)-20-hydroxypregn-4-en-3-one + NAD(+) = progesterone + NADH + H(+)
